MNXR142819: Dolichyl-phosphate-mannose-glycolipid alpha-mannosyltransferase (liver)

Reaction: Dolichol phosphate, human liver homolog (MNXM145597) + (alpha-D-Mannosyl)8-beta-D-mannosyl-diacetylchitobiosyldiphosphodolichol, human liver homolog (MNXM147650) = Dolichyl phosphate D-mannose, human liver homolog (MNXM145684) + (alpha-D-Mannosyl)7-beta-D-mannosyl-diacetylchitobiosyldiphosphodolichol, human liver homolog (MNXM147649)
Not balanced or not checked.
Compounds:
- Dolichol phosphate, human liver homolog (MNXM145597; biggM:dolp__L)
- (alpha-D-Mannosyl)8-beta-D-mannosyl-diacetylchitobiosyldiphosphodolichol, human liver homolog (MNXM147650; biggM:m8mpdol__L)
- Dolichyl phosphate D-mannose, human liver homolog (MNXM145684; biggM:dolmanp__L)
- (alpha-D-Mannosyl)7-beta-D-mannosyl-diacetylchitobiosyldiphosphodolichol, human liver homolog (MNXM147649; biggM:m7mpdol__L)

The same reaction in each source database:
- BiGG DOLPMT4_Ler (Dolichyl-phosphate-mannose-glycolipid alpha-mannosyltransferase (liver)): H+ + 0.1 Dolichol phosphate, human liver homolog + 0.1 (alpha-D-Mannosyl)8-beta-D-mannosyl-diacetylchitobiosyldiphosphodolichol, human liver homolog = 0.1 Dolichyl phosphate D-mannose, human liver homolog + 0.1 (alpha-D-Mannosyl)7-beta-D-mannosyl-diacetylchitobiosyldiphosphodolichol, human liver homolog
